# References for The Sec61B Ca2+ Channel (Sec61B) Family (TC 1.A.156)

Kang, Y., K.S. Lehmann, J. Vanegas, H. Long, A. Jefferson, M. Freeman, and S. Clark. (2024). Structural basis of bulk lipid transfer by bridge-like lipid transfer protein LPD-3. bioRxiv.
Kong, Y.X., R. Rehan, C.L. Moreno, S. Madsen, Y. Zhang, H. Zhao, M. Qi, C.B. Houlahan, S.P. Cartland, D. Robertshaw, V. Trang, F.J.L. Ong, M. Liu, E. Cheng, I. Alwis, A. Dupuy, M. Cielesh, K.C. Cooke, M. Potter, J. Stöckli, G. Morahan, M.L. Kalev-Zylinska, M.T. Rondina, S. Schulman, J.Y.H. Yang, G.G. Neely, S.M. Schoenwaelder, S.P. Jackson, D.E. James, M.M. Kavurma, S.L. Hocking, S.M. Twigg, J.C. Weaver, M. Larance, and F.H. Passam. (2025). SEC61B regulates calcium flux and platelet hyperreactivity in diabetes. J Clin Invest 135:.